Automatic matches of the figure's words to Homo sapiens gene names (unchecked): TLR1, TLR2, MYD88, TIRAP, TLR6, IRAK4, TRAK1, IRAK2, TRAF6, TAB2, TAB3, TLR5, TLR10, TLR4, TRAF3, IRF7, TBK1, IRF3, TLR7, TLR8, TLR9

Caption: TLRs signaling pathways. TLRs (Toll-like receptors) recognize invading microbes and activate signaling pathways, which regulate immune and inflammatory responses. TLR1, TLR2, TLR5, TLR6, and TLR10 are located on the cell surface.TLR3, TLR7, TLR8, and TLR9 are located on the intracellular endosome membranes. All TLRs, with the exception of TLR3, by the (MyD88)- dependent signaling pathway. In addition, TLR4 signaling takes place in both MyD88-dependent and the MyD88-independent signaling pathway. In MyD88-dependent signaling pathway, the leucine-rich repeats (LRR) region of TLR binds to ligands resulting in the formation of TLRs heterodimer, such as TLR2-TLR1/TLR2-TLR6/TLR7-TLR8 heterodimer or TLR4/TLR9 homodimer, which induces the recruitment of the TIR domain-containing adaptor protein (TIRAP)/MyD88/interleukin-1 receptor-associated kinase-1 (IRAK-1)/IRAK2/IRAK-4 complex. After that, the complex continues to activate tumor necrosis factor receptor-associated factor 6 (TRAF6) and subsequent transforming growth factor-beta-activated kinase 1 (TAK1), TAK1-Binding Protein-1(TAB1) and TAK1-Binding Protein-2(TAB2), leading to the activation of mitogen-activated protein kinases (MAPKs, including subsequent activation of P38, ERK, and JNK) and nuclear factor-kappa B (NF-κB) signaling pathway, and promoting the production of pro-inflammatory cytokines. In the MyD88-independent signaling pathway, the activation of TLR3 or TLR4 can recruit TRIF. In particular, TLR4 requires a TRIF-related adaptor molecule (TRAM) for the activation of TRIF. Then, TRIF activates receptor-interacting protein 1(RIP1) and interacts with TRAF6 to promote subsequent inflammation signaling pathways. In addition, TRIF activates TRAF3, which in turn induces the activation of IRF3 and IRF7 to produce IFN-β and Type I IFNs respectively. Finally, TLR7, TLR8, TLR9 activate TRAF3 or TRAF6 and subsequent signaling pathways through the MyD88-dependent pathway.
Paper: Role of Toll-Like Receptors in Neuroimmune Diseases: Therapeutic Targets and Problems. Haixia Li, et al. Front Immunol. 2021;12:777606. PMC8591135, F1
Pathway figure: Toll-Like Receptors in Neuroimmune Diseases: Therapeutic Targets and Problems
